Organism: Brucella melitensis biotype 2 (strain ATCC 23457)

Sub-pathway: L-glutamate 5-semialdehyde from L-glutamate
Step 1 of 2: Glutamate 5-kinase, gene proB (BMEA_A1894), UniProt C0RF93, EC 2.7.2.11
  L-glutamate + ATP = L-glutamyl 5-phosphate + ADP [RHEA:14877]
  Location: Cytoplasm
  Function: Catalyzes the transfer of a phosphate group to glutamate to form L-glutamate 5-phosphate.
  Evidence for the pathway: by sequence model
Step 2 of 2: Gamma-glutamyl phosphate reductase, gene proA (BMEA_A1893), UniProt C0RF92, EC 1.2.1.41
  L-glutamate 5-semialdehyde + phosphate + NADP(+) = L-glutamyl 5-phosphate + NADPH + H(+) [RHEA:19541]
  Location: Cytoplasm
  Evidence for the pathway: by sequence model

Pathway: L-proline biosynthesis (amino-acid biosynthesis) in Brucella melitensis biotype 2 (strain ATCC 23457).
